(5S,6S)-epoxy-(18R)-hydroxy-(7E,9E,11Z,14Z,16E)-eicosapentaenoate (cpd37390) in ModelSEED biochemistry

formula C20H27O4, charge -1; SMILES CC[C@@H](O)/C=C/C=C\C/C=C\C=C\C=C\[C@@H]1O[C@H]1CCCC(=O)[O-]; InChIKey ZPAJZAMPZXISSE-SIPVSCHGSA-M

Synonyms: (5S,6S)-epoxy-(18R)-hydroxy-(7E,9E,11Z,14Z,16E)-icosapentaenoate; 18(R)-hydroxy-5(S),6(S)-EpEPE(1-); 4-{(2S,3S)-3-[(1E,3E,5Z,8Z,10E,12R)-12-hydroxytetradeca-1,3,5,8,10-pentaen-1-yl]oxiran-2-yl}butanoate; 5(S),6(S)-epoxy-18(R)-HEPE(1-)

ChEBI 132219

Formed in:
- 5S-Hydroperoxy-18R-HEPE => H2O + (5S,6S)-epoxy-(18R)-hydroxy-(7E,9E,11Z,14Z,16E)-eicosapentaenoate (rxn52924)
Consumed in:
- H2O + (5S,6S)-epoxy-(18R)-hydroxy-(7E,9E,11Z,14Z,16E)-eicosapentaenoate <=> Resolvin E1 (rxn52925)